Regulation of hepatocyte proliferation enabled by igf2bp1 Drer
GO-CAM causal activity model. Organism: Danio rerio.
Gene products: igf2bp1

Activities:
1. activity of igf2bp1 [mutant phenotype: PMID 32240777]
   is causally upstream of or within regulation of hepatocyte proliferation [mutant phenotype: PMID 32240777]
Other statements:
- igf2bp1
- molecular_function
- regulation of hepatocyte proliferation